Defb14
Organism: Mus musculus
Protein name: Beta-defensin 14

Receptors in cell-cell communication lists:
Ccr2 (C-C chemokine receptor type 2): listed by Baccin 2020, OmniPath ligrecextra; secreted ligand; curators' verdict: not expressed; PMID 23390582, 20483750
Ccr6 (C-C chemokine receptor type 6): listed by OmniPath ligrecextra; PMID 23390582, 20483750, 11714836